CHST14 (Homo sapiens): relations recorded in Comparative Toxicogenomics Database
Gene-to-gene relations here were derived automatically, often by joining two papers through a shared chemical. They need not mean that one gene acts on the other.

CHST14 has its expression controlled by INS [PMID 28628672].
CHST14 is affected by 3-isobutyl-1-methyl-7H-xanthine [PMID 28628672]; 4,4'-sulfonyldiphenol [PMID 31601247]; CGP 52608 [PMID 28238834]; N(alpha)-methyl-L-tryptophan [PMID 31054353]; Resveratrol [PMID 23557933]; aflatoxin B1 [PMID 22100608]; all-trans-retinoic acid [PMID 23724009]; aristolochic acid A [PMID 33212167]; benzo[a]pyrene [PMID 27901495, 32234424]; bisphenol A [PMID 28628672]; butanal [PMID 26079696]; cannabidiol [PMID 33244087]; cisplatin [PMID 27392435, 27594783]; copper(II) sulfate [PMID 19549813]; cyclosporin A [PMID 20106945, 25562108]; dexamethasone [PMID 28628672]; doxorubicin [PMID 29803840]; indometacin [PMID 28628672]; iron dichloride [PMID 35984750]; ivermectin [PMID 32959892]; sodium arsenite [PMID 34032870]; sunitinib [PMID 31533062]; urethane [PMID 28818685]; valproic acid [PMID 29154799].
CHST14 is in a complex with RORA.